Relations of Homo sapiens RFTN1 in Comparative Toxicogenomics Database, through Pathway Commons
Gene-to-gene relations here were derived automatically, often by joining two papers through a shared chemical. They need not mean that one gene acts on the other.

RFTN1 has its expression controlled by ESR2 [PMID 19059307]; NOG [PMID 27188386]; TGFB1 [PMID 30165855].
RFTN1 is affected by (-)-demecolcine [PMID 23649840]; 17beta-estradiol [PMID 19619570, 30165855]; 2,3,7,8-tetrachlorodibenzodioxine [PMID 19619570, 20106945, 28681081, 33387578]; 2,4,6-tribromophenol [PMID 31675489]; 3,3',5,5'-tetrabromobisphenol A [PMID 31675489]; 4,4'-sulfonyldiphenol [PMID 34186270]; Arsenic [PMID 32525701]; Bisphenol B [PMID 34186270]; CGP 52608 [PMID 28238834]; Copper [PMID 24690739]; Enterolactone [PMID 19167446]; FR900359 [PMID 37730182]; N(alpha)-methyl-L-tryptophan [PMID 31054353]; O-methyleugenol [PMID 32234424]; Resveratrol [PMID 25888808]; S-(1,2-dichlorovinyl)-L-cysteine [PMID 35811015]; Selenium [PMID 19244175]; Vincristine [PMID 23649840]; Vitamin E [PMID 19244175]; aflatoxin B1 [PMID 22100608, 27153756]; all-trans-retinoic acid [PMID 21934132, 23724009, 33167477]; benzo[a]pyrene [PMID 27901495]; benzo[e]pyrene [PMID 30157460]; bisphenol A [PMID 31601247, 31675489, 34186270]; bisphenol F [PMID 34186270].
RFTN1 is affected by butan-1-ol [PMID 29432896]; carbamazepine [PMID 25979313]; cisplatin [PMID 19561079, 27392435]; cobalt dichloride [PMID 19320972]; coumestrol [PMID 19167446]; cyclosporin A [PMID 20106945]; disulfiram [PMID 24690739]; dorsomorphin [PMID 27188386]; fonofos [PMID 22847954]; formaldehyde [PMID 23649840]; hydrogen peroxide [PMID 18951874]; hydroquinone [PMID 31256213]; ivermectin [PMID 32959892]; lead(0) [PMID 28903495]; lipopolysaccharide [PMID 35811015]; methapyrilene [PMID 30157460]; methotrexate [PMID 24449571]; methylmercury chloride [PMID 28001369]; paracetamol [PMID 21420995]; parathion [PMID 22847954]; perfluorononanoic acid [PMID 32588087]; phenylmercury acetate [PMID 27188386]; raloxifene hydrochloride [PMID 19059307]; sunitinib [PMID 31533062]; tamoxifen [PMID 14699072, 19059307].
RFTN1 is affected by temozolomide [PMID 31758290]; terbufos [PMID 22847954]; thapsigargin [PMID 22378314]; theophylline [PMID 18951874]; trichostatin A [PMID 24935251]; urethane [PMID 28818685]; valproic acid [PMID 19101580, 23179753, 24935251, 25979313, 26272509, 27188386 and 2 more].
RFTN1 is in a complex with AHR; RORA.